References for The Cathelicidin (Cathelicidin) Family (TC 1.C.33)

Bevins, C.L. (2003). Antimicrobial peptides as effector molecules of mammalian host defense. In Host Response Mechanisms in Infectious Diseases. Contrib. Microbiol., vol. 10 (H. Herwald, ed). Basel: Karger, pp. 106-148.
Björstad, A., G. Askarieh, K.L. Brown, K. Christenson, H. Forsman, K. Onnheim, H.N. Li, S. Teneberg, O. Maier, D. Hoekstra, C. Dahlgren, D.J. Davidson, and J. Bylund. (2009). The host defense peptide LL-37 selectively permeabilizes apoptotic leukocytes. Antimicrob. Agents Chemother. 53: 1027-1038.
Bolintineanu, D., E. Hazrati, H.T. Davis, R.I. Lehrer, and Y.N. Kaznessis. (2010). Antimicrobial mechanism of pore-forming protegrin peptides: 100 pores to kill E. coli. Peptides 31: 1-8.
Bolintineanu, D.S., V. Vivcharuk, and Y.N. Kaznessis. (2012). Multiscale models of the antimicrobial Peptide protegrin-1 on gram-negative bacteria membranes. Int J Mol Sci 13: 11000-11011.
Capone, R., M. Mustata, H. Jang, F.T. Arce, R. Nussinov, and R. Lal. (2010). Antimicrobial protegrin-1 forms ion channels: molecular dynamic simulation, atomic force microscopy, and electrical conductance studies. Biophys. J. 98: 2644-2652.
Cho, Y., J.S. Turner, N.N. Dinh, and R.I. Lehrer. (1998). Activity of protegrins against yeast-phase Candida albicans. Infect. Immun. 66: 2486-2493.
Goitsuka, R., C.L. Chen, L. Benyon, Y. Asano, D. Kitamura, and M.D. Cooper. (2007). Chicken cathelicidin-B1, an antimicrobial guardian at the mucosal M cell gateway. Proc. Natl. Acad. Sci. USA 104: 15063-15068.
Gudmundsson, G.H., B. Agerberth, J. Odeberg, T. Bergman, B. Olsson, and R. Salcedo. (1996). The human gene FALL39 and processing of the cathelin precursor to the antibacterial peptide LL-37 in granulocytes. Eur J Biochem 238: 325-332.
Huang, H.W. (2006). Molecular mechanism of antimicrobial peptides: the origin of cooperativity. Biochim. Biophys. Acta. 1758: 1292-1302.
Jang, H., B. Ma, R. Lal, and R. Nussinov. (2008). Models of toxic β-sheet channels of protegrin-1 suggest a common subunit organization motif shared with toxic alzheimer β-amyloid ion channels. Biophys. J. 95: 4631-4642.
Lai, P.K. and Y.N. Kaznessis. (2018). Insights into Membrane Translocation of Protegrin Antimicrobial Peptides by Multistep Molecular Dynamics Simulations. ACS Omega 3: 6056-6065.
Langham, A.A., A.S. Ahmad, and Y.N. Kaznessis. (2008). On the nature of antimicrobial activity: a model for protegrin-1 pores. J. Am. Chem. Soc. 130: 4338-4346.
Lee, C.C., Y. Sun, S. Qian, and H.W. Huang. (2011). Transmembrane pores formed by human antimicrobial peptide LL-37. Biophys. J. 100: 1688-1696.
Li, Y., Z. Qian, L. Ma, S. Hu, D. Nong, C. Xu, F. Ye, Y. Lu, G. Wei, and M. Li. (2016). Single-molecule visualization of dynamic transitions of pore-forming peptides among multiple transmembrane positions. Nat Commun 7: 12906.
Lipkin, R., A. Pino-Angeles, and T. Lazaridis. (2017). Transmembrane Pore Structures of β-Hairpin Antimicrobial Peptides by All-Atom Simulations. J Phys Chem B 121: 9126-9140.
Lozeau, L.D., M.W. Rolle, and T.A. Camesano. (2018). A QCM-D study of the concentration- and time-dependent interactions of human LL37 with model mammalian lipid bilayers. Colloids Surf B Biointerfaces 167: 229-238. [Epub: Ahead of Print]
Miyasaki, K.T., R. Iofel, A. Oren, T. Huynh, and R.I. Lehrer. (1998). Killing of Fusobacterium nucleatum, Porphyromonas gingivalis and Prevotella intermedia by protegrins. J Periodontal Res 33: 91-98.
Miyasaki, K.T., R. Iofel, and R.I. Lehrer. (1997). Sensitivity of periodontal pathogens to the bactericidal activity of synthetic protegrins, antibiotic peptides derived from porcine leukocytes. J Dent Res 76: 1453-1459.
Nielsen, J.E., V.A. Bjørnestad, V. Pipich, H. Jenssen, and R. Lund. (2020). Beyond structural models for the mode of action: How natural antimicrobial peptides affect lipid transport. J Colloid Interface Sci 582: 793-802. [Epub: Ahead of Print]
Prieto, L., Y. He, and T. Lazaridis. (2014). Protein arcs may form stable pores in lipid membranes. Biophys. J. 106: 154-161.
Rokitskaya, T.I., N.I. Kolodkin, E.A. Kotova, and Y.N. Antonenko. (2011). Indolicidin action on membrane permeability: carrier mechanism versus pore formation. Biochim. Biophys. Acta. 1808: 91-97.
Sahoo, B.R. and T. Fujiwara. (2016). Membrane Mediated Antimicrobial and Antitumor Activity of Cathelicidin 6: Structural Insights from Molecular Dynamics Simulation on Multi-Microsecond Scale. PLoS One 11: e0158702.
Sawai, M.V., A.J. Waring, W.R. Kearney, P.B. McCray, Jr, W.R. Forsyth, R.I. Lehrer, and B.F. Tack. (2002). Impact of single-residue mutations on the structure and function of ovispirin/novispirin antimicrobial peptides. Protein Eng 15: 225-232.
Sokolov, Y., T. Mirzabekov, D.W. Martin, R.I. Lehrer, and B.L. Kagan. (1999). Membrane channel formation by antimicrobial protegrins. Biochim. Biophys. Acta 1420: 23-29.
Su, Y., A.J. Waring, P. Ruchala, and M. Hong. (2011). Structures of β-hairpin antimicrobial protegrin peptides in lipopolysaccharide membranes: mechanism of gram selectivity obtained from solid-state nuclear magnetic resonance. Biochemistry 50: 2072-2083.
Tang, M. and M. Hong. (2009). Structure and mechanism of β-hairpin antimicrobial peptides in lipid bilayers from solid-state NMR spectroscopy. Mol Biosyst 5: 317-322.
Tang, M., A.J. Waring, and M. Hong. (2007). Phosphate-mediated arginine insertion into lipid membranes and pore formation by a cationic membrane peptide from solid-state NMR. J. Am. Chem. Soc. 129: 11438-11446.
Usachev, K.S., S.V. Efimov, O.A. Kolosova, A.V. Filippov, and V.V. Klochkov. (2015). High-resolution NMR structure of the antimicrobial peptide protegrin-2 in the presence of DPC micelles. J Biomol NMR 61: 227-234.
Wei, S.Y., J.M. Wu, Y.Y. Kuo, H.L. Chen, B.S. Yip, S.R. Tzeng, and J.W. Cheng. (2006). Solution structure of a novel tryptophan-rich peptide with bidirectional antimicrobial activity. J. Bacteriol. 188: 328-334.
Wu, J., C. Xu, Z. Ye, H. Chen, Y. Wang, K. Yang, and B. Yuan. (2023). Transition between Different Diffusion Modes of Individual Lipids during the Membrane-Specific Action of As-CATH4 Peptides. Small 19: e2301713.
Yasin, B., R.I. Lehrer, S.S. Harwig, and E.A. Wagar. (1996). Protegrins: structural requirements for inactivating elementary bodies of Chlamydia trachomatis. Infect. Immun. 64: 4863-4866.
Zeth, K. and E. Sancho-Vaello. (2017). The Human Antimicrobial Peptides Dermcidin and LL-37 Show Novel Distinct Pathways in Membrane Interactions. Front Chem 5: 86.